References for The Sec61-binding Cytotoxin, Ipomoeassin F (Ipomoeassin) Family (TC 8.C.10)
============================================================

Zong, G., Z. Hu, S. O''Keefe, D. Tranter, M.J. Iannotti, L. Baron, B. Hall, K. Corfield, A.O. Paatero, M.J. Henderson, P. Roboti, J. Zhou, X. Sun, M. Govindarajan, J.M. Rohde, N. Blanchard, R. Simmonds, J. Inglese, Y. Du, C. Demangel, S. High, V.O. Paavilainen, and W.Q. Shi. (2019). Ipomoeassin F Binds Sec61α to Inhibit Protein Translocation. J. Am. Chem. Soc. 141: 8450-8461.